Pathway figure: IL-17 signaling pathway plays a key role in laryngeal squamous cell carcinoma with ethnic specificity
Paper: IL-17 signaling pathway plays a key role in laryngeal squamous cell carcinoma with ethnic specificity. Li Qi, et al. Am J Cancer Res. 2021;11(6):2684-2695. PMC8263688, F8
Possible Homo sapiens genes, matched automatically to the figure's text: CXCL3, NFKBIA, CCL7, NFKB1, MMP13, IFNG, CSF2, ANAPC5, MAP3K7, CXCL8, CEBPB, GSK3B, IL17F, ELAVL1, TNFAIP3, CASP8, MMP9, MMP3, MAPK13, MAPK3, TRADD, IL18, CCL11, MMP1, IL17RC, CHUK, HSP90B1, JUND, TNF, MAPK8, TRAF3, TRAF6, MAPK7, TAB3, IL17RE

Caption: Hub genes located in IL-17 signaling pathway and different colors represent different modules.
